Sphingomyelin

SwissLipids class SLM:000001000.
Abbreviation: SM
Synonyms: Ceramide phosphocholine
Parent class: Ceramides and derivatives; Phosphosphingolipids
SMILES: C[N+](C)(C)CCOP([O-])(=O)OC[C@H](NC([*])=O)[C@H](O)[*]
ChEBI: CHEBI:64583
Subclasses: Sphingomyelin (iso-d17:1(4E)); Sphingomyelin (iso-t17:0); Sphingomyelin (d18:1(4E)); Sphingomyelin (t20:0); Sphingomyelin (d20:1(4E)); Sphingomyelin (d20:0); Sphingomyelin (iso-d17:0); Sphingomyelin (t16:0); Sphingomyelin (d16:1(4E)); Sphingomyelin (d16:0); Sphingomyelin (t14:0); Sphingomyelin (d14:1(4E)); Sphingomyelin (d14:0); Sphingomyelin (t18:0); Sphingomyelin (d18:0)
Lipid structures in the class: 1301
PMIDs: 14741383, 16702602, 7654206

H2O + Sphingomyelin => choline phosphate + N-acyl-sphingoid base + H+ (RHEA:45301), catalysed by SMPD2 (Homo sapiens), SMPD3 (Homo sapiens)
Sphingomyelin + ATP + H2O => Sphingomyelin + ADP + phosphate + H+ (RHEA:46469), catalysed by ABCG1 (Homo sapiens)
sphingomyelin => sphingomyelin (RHEA:39728), catalysed by PLTP (Homo sapiens)
Proteins acting on it or on its members in Homo sapiens (Human): SMPD2 (Sphingomyelin phosphodiesterase 2), ABCG1 (ATP-binding cassette sub-family G member 1), SMPD3 (Sphingomyelin phosphodiesterase 3), PLTP (Phospholipid transfer protein)